Type: protein
Organism: Homo sapiens

Targets:
[this protein] up-regulates the quantity of 2-oxoglutarate(2-) (small molecule) by chemical modification. PMID 26003525
[this protein] up-regulates the quantity of L-aspartate(1-) (small molecule) by chemical modification. PMID 26003525
[this protein] up-regulates the quantity of L-glutamate(1-) (small molecule) by chemical modification. PMID 26003525
[this protein] up-regulates the quantity of oxaloacetate(2-) (small molecule) by chemical modification. PMID 26003525
[this protein] down-regulates the quantity of 2-oxoglutarate(2-) (small molecule) by chemical modification. PMID 26003525
[this protein] down-regulates the quantity of L-aspartate(1-) (small molecule) by chemical modification. PMID 26003525
[this protein] down-regulates the quantity of L-glutamate(1-) (small molecule) by chemical modification. PMID 26003525
[this protein] down-regulates the quantity of oxaloacetate(2-) (small molecule) by chemical modification. PMID 26003525

Regulator: GOT1
Identifier: P17174
Protein name: Aspartate aminotransferase, cytoplasmic